Organisms with evidence: Cupriavidus sp. WS
Source: MetaCyc

Steps:
1. diphenyl ether + oxygen + NADPH + H+ => (1S,2S)-3-phenoxycyclohexa-3,5-diene-1,2-diol + NADP+ (EC 1.14.12.18)
   enzyme: diphenyl ether 2,3-dioxygenase [Cupriavidus sp. WS], encoded by bphA4 (A0A097SRE8) + bphA3 (A0A097SRF0) + bphA1 (A0A097SRH9) + bphA2 (A0A097SRF7)
2. (1S,2S)-3-phenoxycyclohexa-3,5-diene-1,2-diol + NAD+ => diphenyl ether 2,3-diol + NADH + H+ (EC 1.3.1.56)
   enzyme: cis-3-phenoxycyclohexa-3,5-diene-1,2-diol dehydrogenase [Cupriavidus sp. WS], encoded by bphB (A0A097SRI2)
3. diphenyl ether 2,3-diol + oxygen => (2Z,4E)-2-hydroxy-6-oxo-6-phenoxyhexa-2,4-dienoate + H+ (EC 1.13.11.39)
   enzyme: biphenyl ether-2,3-diol 1,2-dioxygenase [Cupriavidus sp. WS], encoded by bphC (A0A097SRG2)
4. (2Z,4E)-2-hydroxy-6-oxo-6-phenoxyhexa-2,4-dienoate => 2-pyrone-6-carboxylate + phenol (spontaneous)

Genes (6): bphA4, bphA3, bphA1, bphA2, bphB, bphC

This is the pathway diphenyl ethers degradation

Identifier: PWY-7747
Pathway class: Aromatic Compound Degradation
Expected taxonomic range: Bacteria
